Acsm3, acyl-CoA synthetase medium-chain family member 3 (Rattus norvegicus)
============================================================

Lipid-related gene in the LIPID MAPS Proteome Database (LMP012433). Gene ID 24763. UniProt Q6SKG1.

Synonyms: Sa; Sah;
Map Location: 1q35
EC Number: 6.2.1.2
Summary: may be a component of genetic hypertension [RGD, Feb 2006]
Catalytic Activity: ATP + a carboxylate + CoA = AMP + diphosphate + an acyl-CoA.
Cofactor: Name=Mg(2+); Xref=ChEBI:CHEBI:18420; Evidence= ; Name=Mn(2+); Xref=ChEBI:CHEBI:29035; Evidence= ;
Function: Has medium-chain fatty acid:CoA ligase activity with broad substrate specificity (in vitro). Acts on acids from C(4) to C(11) and on the corresponding 3-hydroxy- and 2,3- or 3,4- unsaturated acids (in vitro) (By similarity)
Similarity: Belongs to the ATP-dependent AMP-binding enzyme family
Subcellular Location: Mitochondrion matrix .
KEGG pathways: Butanoate metabolism; Metabolic pathways
GO function: ATP binding (IEA); butyrate-CoA ligase activity (IEA); fatty acid ligase activity (IEA); metal ion binding (IEA)
GO process: fatty acid biosynthetic process (IEA)
GO component: mitochondrial matrix (IEA)
Domains: AMP-binding enzyme C-terminal domain; AMP-binding, conserved site; AMP-dependent synthetase/ligase